Acetate kinase (ackA, PA0836); also called Acetokinase

Organism: Pseudomonas aeruginosa PAO1
Location: Cytoplasm
General function: Involved in kinase activity
Specific function: Involved in the activation of acetate to acetyl CoA and the secretion of acetate. During anaerobic growth of the organism, this enzyme is also involved in the synthesis of most of the ATP formed catabolically

Reactions:
Adenosine diphosphate + propanoyl phosphate + ADP + Propanoyl phosphate => Adenosine triphosphate + Propionic acid

Metabolites:
Acetic acid; Acetylphosphate; Adenosine triphosphate; ADP; Propanoyl phosphate; Propionic acid

Gene Ontology:
Component: cell part; intracellular
Function: catalytic activity; kinase activity; phosphotransferase activity, carboxyl group as acceptor; transferase activity; transferase activity, transferring phosphorus-containing groups
Process: cellular metabolic process; metabolic process; organic acid metabolic process; phosphate metabolic process; phosphorus metabolic process; phosphorylation